ZDHHC7 Hsap regulates SCRIB in polarized cell differentiation (Human)
GO-CAM causal activity model. Organism: Homo sapiens.

Activities in causal order:
1. protein-cysteine S-palmitoyltransferase activity, enabled by ZDHHC7 [direct assay: PMID 27380321]
   input: SCRIB [PMID 27380321]
   part of: peptidyl-L-cysteine S-palmitoylation (part of polarized epithelial cell differentiation) [PMID 27380321]
   directly positively regulates (+) step 2 (SCRIB signaling adaptor activity) [direct assay: PMID 27380321]

2. signaling adaptor activity, enabled by SCRIB [direct assay: PMID 27380321]
   occurs in: cell-cell junction [PMID 27380321]
   part of: polarized epithelial cell differentiation [PMID 27380321]
   is constitutively upstream of step 3 (YAP1 transcription coactivator activity) [direct assay: PMID 27380321]

3. transcription coactivator activity, enabled by YAP1 [direct assay: PMID 27380321]
   part of: polarized epithelial cell differentiation [PMID 27380321]

Gene products: SCRIB, YAP1, ZDHHC7